Relations of Homo sapiens CMTM3 in Comparative Toxicogenomics Database, through Pathway Commons
Pathway Commons computed the links between genes from records about chemicals. Many just mean that two genes share a chemical or a treatment in the cited papers.

CMTM3 has its expression controlled by INS [PMID 28628672]; PPARA [PMID 19710929]; TGFB1 [PMID 30165855].
CMTM3 is affected by 17beta-estradiol [PMID 20660070, 30165855]; 2,3,7,8-tetrachlorodibenzodioxine [PMID 20106945, 21632981, 22903824, 34747641]; 3-isobutyl-1-methyl-7H-xanthine [PMID 28628672]; 4,4'-sulfonyldiphenol [PMID 31601247]; Arsenic [PMID 36861143]; FR900359 [PMID 37730182]; acrylamide [PMID 32763439]; aflatoxin B1 [PMID 27153756]; all-trans-retinoic acid [PMID 33167477]; aristolochic acid A [PMID 33212167]; benzo[a]pyrene [PMID 22316170, 26238291, 27901495]; benzo[a]pyrene diol epoxide I [PMID 26238291]; bisphenol A [PMID 25181051, 26063408, 28628672, 30903817, 35479511, 36232920]; butan-1-ol [PMID 29432896]; calcitriol [PMID 26485663]; cobalt dichloride [PMID 19320972]; copper(II) sulfate [PMID 19549813]; cyclosporin A [PMID 27989131]; dexamethasone [PMID 28628672]; ethanol [PMID 29432896]; indometacin [PMID 28628672]; menadione [PMID 20044591]; ozone [PMID 35430440]; pirinixic acid [PMID 19710929]; potassium chromate [PMID 22714537].
CMTM3 is affected by progesterone [PMID 20660070]; tris(2-butoxyethyl) phosphate [PMID 29024780]; valproic acid [PMID 25979313, 29154799].